Compound: Dioncophylline C
KEGG compound C12337

Properties:
  Formula: C23H25NO3
  Exact mass: 363.1834
  Mol weight: 363.45

Classification:
  Phytochemical compounds > Alkaloids > Alkaloids derived by amination reactions > Acetate derived alkaloids

Cross-references:
  PubChem: 582727
  KNApSAcK: C00025304
  NIKKAJI: J503.469H
